MNXR152328: UDPglucose:poly(ribitol-phosphate) beta-D-glucosyltransferase

Reaction: UDP (MNXM1102128) + beta-D-Glucosylpoly(ribitol phosphate) (MNXM741519) = UDP-alpha-D-glucose (MNXM1364019) + (Ribitol phosphate)n (MNXM740142)
Not balanced or not checked.
EC numbers: 2.4.1.53 (poly(ribitol-phosphate) beta-glucosyltransferase)

The same reaction in each source database:
- ModelSEED rxn06225 (UDPglucose:poly(ribitol-phosphate) beta-D-glucosyltransferase; R02716): UDP-glucose + (Ribitol phosphate)n = UDP + beta-D-Glucosylpoly(ribitol phosphate)
